Fredericamycin biosynthetic gene cluster (DoBISCUIT) (part 1 of 2)

Organism: Streptomyces griseus; strain ATCC 49344

Genes, in cluster order
- Fred_00010 (AF525490 1631-33, -): putative acyl-CoA carboxylase beta subunit. 5.1 general function
- Fred_00020 (AF525490 1727-2770, +): putative acyl-ACP thioesterase. type II thioesterase; 1.4 Other
  note: Orf2
  PMID 16305230: Cloning, sequencing, analysis, and heterologous expression of the fredericamycin biosynthetic gene cluster from Streptomyces griseus. (J Am Chem Soc. , 2005) Curator's comment: Fredericamycin(FDM) gene clusterの同定論文。 aromatic PKS gene clustersにあるacylTFへの高い配列類似性から、 Orf2: acyltransferase fdm clusterの境界決定のため、orf1, 3, 33を遺伝子置換により不活化。 これらのmutantはFDM-A産生にあまり影響しない。 さらにこれらのgenesを除外したfdmC-fdmT3のfragment(orf2も含まれない)をS.albusへ導入し、FDM-A産生に十分であることを確認している。 Related Reference ACC Q9KHK3 NITE Enter_00120 PmId PMID 21531566: Policing starter unit selection of the enterocin type II polyketide synthase by the type II thioesterase EncL. (Bioorg Med Chem. , 2011) Curator's comment: Blast 12th, id44%, 2e-59 Streptomyces maritimus_encL Putative acyl transferase EncL encL mutantはwildと類似したレベルのenterocinを産生。 encABCNDを含んだplasmidを異種性発現すると、benzoate-primed polyketides wailupemycinsを産生。 8His-tagged EncLをE.coliで産生してin vitro実験に使用。 EncABC + malonyl-CoA でuncharacterized acetate primed polyketidesが産生されるが、この反応にEncLを加えるとこれらの産物が減る。 EncABCN + benzoyl-CoA, malonyl-CoA でbenzoate-primed wailupemycinsが産生されるが、この反応にEncLを加えるとこれらの産物が増える。 acetyl- and benzoyl-EncC に EncLを加えたときのholo-EncC, acetyl-EncC, and benzoyl-EncCの量をタイムコースで定量。 acetyl-EncCはEncLを加えて30秒後に枯渇。これに対応するholo-EncC増加あり。 benzoyl-EncCは相対的にゆっくり加水分解された。 これらの結果からEncLは、misprimed acetyl-ACP(EncC)を加水分解してEncCに戻すことにより正しいstarter unit benzoyl-ACP(EncC)が取り込まれ、enterocin合成が進むようにすると提唱。 ACC Q9F6D9 NITE R1128_00030 PmId PMID 15260498: The acyltransferase homologue from the
- Fred_00030 (AF525490 4920-2731, -): putative multicopper oxidase. 5.1 general function
  note: Orf3
  PMID 16305230: Cloning, sequencing, analysis, and heterologous expression of the fredericamycin biosynthetic gene cluster from Streptomyces griseus. (J Am Chem Soc. , 2005) Curator's comment: Fredericamycin(FDM) gene clusterの同定論文。 Orf3は、Mn(II)-oxidation-associated multicopper oxidaseとして知られるCumA(id26%)や、dihydrogeodin→geodinへの変換を担うdihydrogeodin oxidaseであるDHGO(id41%)に似ている。 fdm clusterの境界決定のため、orf1, 3, 33を遺伝子置換により不活化。 これらのmutantはFDM-A産生にあまり影響しない。 さらにこれらのgenesを除外したfdmC-fdmT3のfragmentをS.albusへ導入し、FDM-A産生に十分であることを確認している。 Related Reference ACC Q68UP9 PmId PMID 15293032: A cloned Bacillus halodurans multicopper oxidase exhibiting alkaline laccase activity. (Appl Microbiol Biotechnol. , 2004) Curator's comment: Blast 88th, 31%, 2e-51, N末200aa以上余る。 Bacillus halodurans_lbh1 Alkaline laccase(EC 1.10.3.2) Bacillus haloduransのmulticopper oxidaseがalkaline laccase activity(2,2'-azino-bis(3-ethylbenz-thiazoline-6-sulfonic acid), 2,6-dimethoxyphenol and syringaldazine (SGZ)の酸化)を示した。 ACC Q9X3V2 PmId PMID 10103278: cumA, a gene encoding a multicopper oxidase, is involved in Mn2+ oxidation in Pseudomonas putida GB-1. (Appl Environ Microbiol. , 1999) Curator's comment: Blast 137th, id30%, 2e-34, N末200aa以上余る。 Pseudomonas putida_cumA CumA Pseudomonas putida CumA_cumA nonoxidizing mutantの原因遺伝子としてmulticopper oxidaseをコードするcumAを同定。 Cu2+の添加により、Mn2+-oxidizing activityが上昇することを確認している。
- fdmC (Fred_00040, AF525490 4971-5771, +): ketoreductase. hexadienyl unit; 2.2 modification addition of starter unit
  note: FdmC
  PMID 16305230: Cloning, sequencing, analysis, and heterologous expression of the fredericamycin biosynthetic gene cluster from Streptomyces griseus. (J Am Chem Soc. , 2005) PMID 18556785: Identification and utility of FdmR1 as a Streptomyces antibiotic regulatory protein activator for fredericamycin production in Streptomyces griseus ATCC 49344 and heterologous hosts. (J Bacteriol. , 2008) PMID 20540492: Mechanism and engineering of polyketide chain initiation in fredericamycin biosynthesis. (J Am Chem Soc. , 2010) Curator's comment: [PMID: 16305230](2005) Fredericamycin(FDM) gene clusterの同定論文。 fdmC: 3-ketoacyl ACP reductase SimJ2, SAV3653に似ている。 fdmC-fdmT3のfragmentをS.albusへ導入し、FDM-A産生に十分であることを確認している。 FdmCには、PKSで合成された新生線状pentadecaketideのC27 and C29でのketo基還元が提唱されている。これにdehydrationが続いてpentadienyl側鎖を形成か。 reductase機能については配列解析のみ。 --- [PMID: 18556785](2008) FDM産生に必要不可欠なSARP-type activator FdmR1に関する報告。 fdmR1不活化mutant S.lividans SB4013において、fdmCの発現は厳しく減る。 fdm clusterを導入したS. lividans K4-114でFDMを産生させるには、putative ketoreductaseをコードするfdmCをfdmR1と同時に過剰発現させる必要がある。 よって、fdmCの転写はFdmR1といくつかの未同定regulatorsによって協同的に調節され、FDM生合成において重要である。 --- [PMID: 20540492](2010) FDMのhexadienyl primingを担うPKS initiation moduleの同定論文。 FdmS, holo-FdmH, FdmCを発現、精製して調査。 malonyl-CoA + holo-FdmH + S.coelicolr_MATの存在下において [1-14C]acetyl-CoA or [1-14C]butyryl-CoAを含んだ反応液中で、FdmSはC-C結合形成を触媒する。 特異性は、acetyl-CoA << butyryl-CoA この反応液にFdmCとNADPHを加えてNADPH oxidationを測定することにより、FdmCの還元反応を観察。 primer unitがacetyl-CoA, butyryl-CoA, crotonyl-CoA
- fdmT (Fred_00050, AF525490 5782-7263, +): putative peptide transporter. 4.3 transport
  note: FdmT
  PMID 16305230: Cloning, sequencing, analysis, and heterologous expression of the fredericamycin biosynthetic gene cluster from Streptomyces griseus. (J Am Chem Soc. , 2005) Curator's comment: Fredericamycin(FDM) gene clusterの同定論文。 fdmT: peptide transporter S.collinusのputative peptide transporter_RUB-ORF3に明らかな配列類似あり(id33%)。 代謝産物を排出してfredericamycin A抵抗性を与えると考えられている。 fdmC-fdmT3(fdmTを含む)のfragmentをS.albusへ導入し、FDM-A産生に十分であることを確認している。 Related Reference ACC P0C2U3 PmId PMID 8157671: ( , ) Curator's comment: Blast 319th, id32%, 2e-60 Lactococcus lactis subsp. cremoris_dtpT Di-/tripeptide transporter dipeptide輸送能欠損Pro要求性E.coliを用いた補完実験で、dtpTを同定。
- fdmD (Fred_00060, AF525490 7420-7740, +): putative cyclase. pentangular; 3.4 other modification
  note: FdmD
  PMID 16305230: Cloning, sequencing, analysis, and heterologous expression of the fredericamycin biosynthetic gene cluster from Streptomyces griseus. (J Am Chem Soc. , 2005) Curator's comment: Fredericamycin(FDM) gene clusterの同定論文。 fdmD: polyketide cyclase 配列解析のみ。 TcmI へ高い配列類似があることから、E環(methoxy基があるほうから5つ目)の形成に関与すると提唱されている。 minimal type II PKS + cyclasesの6genesの並びがtetracenomycin genesと一致している。 Related Reference ACC P39890 PmId PMID 8218177: ( , ) Curator's comment: Blast 10th, id61%, 2e-29 Streptomyces glaucescens_tcmI Tetracenomycin polyketide synthesis protein tcmI abstract: Tetracenomycin (Tcm) F2 cyclaseはtcmI にコードされる。 gel-filtration chromatographyより、溶液中でhomotrimer形成と判明。 pH8.0以上で、TcmI はanthrone Tcm F2 → naphthacenone Tcm F1への環化を触媒。 これは4つある環の最後の1つのみの環化。 Km of 121 +/- 18.2 microM and Vmax of 704 +/- 62.3 nmol.min-1.mg-1 pH6.5以下では、Tcm F2 → 9-decarboxy Tcm F1(Tcm-C生合成経路のshunt産物)への環化を触媒。
- fdmE (Fred_00070, AF525490 7804-8229, +): putative oxidoreductase. 3.3 modification reduction
  note: FdmE
  PMID 16305230: Cloning, sequencing, analysis, and heterologous expression of the fredericamycin biosynthetic gene cluster from Streptomyces griseus. (J Am Chem Soc. , 2005) Curator's comment: Fredericamycin(FDM) gene clusterの同定論文。 fdmE: polyketide cyclase fdmC-fdmT3のfragmentをS.albusへ導入し、FDM-A産生に十分であることを確認している。 dalta-fdmEFGHIJK mutantでFDM-A産生は完全になくなる。相補で回復。 TcmJへ高い配列類似がある。 TcmJの機能は完全には解明されていないが、PKS複合体の形成を促進してtetracenomycin産生を拡大するようなので、FdmJもFDM産生に関して同様に働くことが提唱されている。 minimal type II PKS + cyclasesの6genesの並びがtetracenomycin genesと一致している。 Related Reference ACC P23157 PmId PMID 15701630: A novel quinone-forming monooxygenase family involved in modification of aromatic polyketides. (J Biol Chem. , 2005) Curator's comment: Blast 18th, id50%, 2e-31 Streptomyces coelicolor_SCO5319 16.7 kDa protein in whiE locus(WhiE ORF II) type III PKSに隣接して存在し、cupin superfamilyに属するMomAは、1,3,6,8-tetrahydroxynaphthalene (THN) → flaviolin へのmonooxygenationを触媒する。加えて基質としていくつかのpolyketidesを使用し、対応するquinoneを形成する。 MomAとAA配列類似のあるWhiE-ORFII はtype II minimal PKSの上流に隣接し、MomAと同様にTHNのmonooxygenationを触媒した。 よってcupin superfamilyに属する新規クラスのquinone形成monooxygenasesは、types II and III のPKSsによって合成された芳香族polyketidesの修飾に関連する。 WhiE-ORFII とAA配列類似のあるTcmJについても考察していて、PKS componentとの接着剤として働くarchitectural proteinというこれまでの提唱とは異なり、後期修飾段階に関連すると想定している。 ElmJ, TcmJ, GrhSを含んだalignmentあり。 (ここで示されているCupin motif内の重要なsitesは、FdmEにも保存されている。) ACC P16558 PmId PMID 8244926: The tcmVI region of the tetracenomycin C biosynthetic gene cluster of Streptomyce
- fdmF (Fred_00080, AF525490 8226-9491, +): polyketide synthase beta-ketoacyl synthase subunit. type II PKS; 1.1 PKS
  note: FdmF
  domain order (lower case is inactive): KS
  PMID 16305230: Cloning, sequencing, analysis, and heterologous expression of the fredericamycin biosynthetic gene cluster from Streptomyces griseus. (J Am Chem Soc. , 2005) PMID 21867917: Analysis of the ketosynthase-chain length factor heterodimer from the fredericamycin polyketide synthase. (Chem Biol. , 2011) Curator's comment: [PMID: 16305230](2005) Fredericamycin(FDM) gene clusterの同定論文。 fdmF: KS alpha fdmC-fdmT3のfragmentをS.albusへ導入し、FDM-A産生に十分であることを確認している。 dalta-fdmEFGHIJK mutantでFDM-A産生は完全になくなる。相補で回復。 FdmF(KS alpha), FdmG(KS beta=CLF), FdmH(ACP)からなるminimal FDM PKSが配列解析から同定されている。その他のtype II PKSのKS, CLFと相同性高い。 KS alphaが他と違う点は、putative active siteでtandem Cysを持つこと。他では後ろのC→Tが保存されている。その役割などは不明。 鎖長決定に関与するといわれているgatekeepers 7残基は、FdmFのG113, L117, Y195, V110, G196, FdmGのV145, Y142。 --- [PMID: 21867917](2011) fdm PKSはC30という最も長いpolyketide骨格を合成することが予測されるでの注目されている。 fdm PKS伸長module: KS-CLF(fdmFG) + ACP(fdmH) + PPTase(fdmW)を含むplasmidをS. coelicolor CH999で発現すると、undecaketides(C22) と dodecaketide(C24)を産生。 さらにfdmS, fdmC(開始module), fdmOを追加しても、C24までの骨格しか合成できない。 この結果から、基質結合ポケットを拡大するような補助的な未同定タンパクがfdm gene clusterにあり、fdm KS-CLFの本来の鎖長特異性を修飾すると考えている。
- fdmG (Fred_00090, AF525490 9488-10699, +): polyketide synthase chain length factor subunit. type II PKS; 1.1 PKS
  note: FdmG
  domain order (lower case is inactive): CLF
  PMID 16305230: Cloning, sequencing, analysis, and heterologous expression of the fredericamycin biosynthetic gene cluster from Streptomyces griseus. (J Am Chem Soc. , 2005) PMID 21867917: Analysis of the ketosynthase-chain length factor heterodimer from the fredericamycin polyketide synthase. (Chem Biol. , 2011) Curator's comment: [PMID: 16305230](2005) Fredericamycin(FDM) gene clusterの同定論文。 fdmG: KS beta fdmC-fdmT3のfragmentをS.albusへ導入し、FDM-A産生に十分であることを確認している。 dalta-fdmEFGHIJK mutantでFDM-A産生は完全になくなる。相補で回復。 FdmF(KS alpha), FdmG(KS beta=CLF), FdmH(ACP)からなるminimal FDM PKSが配列解析から同定されている。 その他のtype II PKSのKS, CLFと相同性高い。 FdmGはKS betaに特徴的なGln162を含む。 鎖長決定に関与するといわれているgatekeepers 7残基は、FdmFのG113, L117, Y195, V110, G196, FdmGのV145, Y142。 dodecaketideやtridecaketideなど長鎖polyketideを合成するPKSsのKS betaと近しい関連あり(Fig6: 系統樹)。 --- [PMID: 21867917](2011) fdm PKSはC30という最も長いpolyketide骨格を合成することが予測されるでの注目されている。 fdm PKS伸長module: KS-CLF(fdmFG) + ACP(fdmH) + PPTase(fdmW)を含むplasmidをS. coelicolor CH999で発現すると、undecaketides(C22) と dodecaketide(C24)を産生。 さらにfdmS, fdmC(開始module), fdmOを追加しても、C24までの骨格しか合成できない。 この結果から、基質結合ポケットを拡大するような補助的な未同定タンパクがfdm gene clusterにあり、fdm KS-CLFの本来の鎖長特異性を修飾すると考えている。 また、fdm CLF mutantを作成して調査。 polyketide鎖形成開始と部分的伸長はできるが終結できない I134F CLF mutantを同定。 このmutantの解析により、鎖長調節やtype II PKSの鎖形成終結メカニズムが解明されることが期待されている。
- fdmH (Fred_00100, AF525490 10764-11018, +): polyketide synthase acyl carrier protein subunit. type II PKS hexadienyl unit; 1.1 PKS
  note: FdmH
  domain order (lower case is inactive): ACP
  PMID 16305230: Cloning, sequencing, analysis, and heterologous expression of the fredericamycin biosynthetic gene cluster from Streptomyces griseus. (J Am Chem Soc. , 2005) PMID 16895912: A dedicated phosphopantetheinyl transferase for the fredericamycin polyketide synthase from Streptomyces griseus. (J Biol Chem. , 2006) PMID 20540492: Mechanism and engineering of polyketide chain initiation in fredericamycin biosynthesis. (J Am Chem Soc. , 2010) PMID 21867917: Analysis of the ketosynthase-chain length factor heterodimer from the fredericamycin polyketide synthase. (Chem Biol. , 2011) Curator's comment: [PMID: 16305230](2005) Fredericamycin(FDM) gene clusterの同定論文。 fdmH: ACP fdmC-fdmT3のfragmentをS.albusへ導入し、FDM-A産生に十分であることを確認している。 dalta-fdmEFGHIJK mutantでFDM-A産生は完全になくなる。相補で回復。 FdmF(KS alpha), FdmG(KS beta=CLF), FdmH(ACP)からなるminimal FDM PKSが配列解析から同定されている。 fdmHは、PPTaseによるphosphopantetheinyl補欠分子族の付着のために特徴的なmotifのあるACPをコードする。 --- [PMID: 16895912](2006) fdmWの不活化はFDM産生を約93%減少、相補で回復。 fdm clusterのACP=fdmHと他のACPsとの反応との比較から、FdmWがFDM生合成に特異的であるといえる。(他のACPsでも全くphosphopantetheinylateできないわけではない。) FdmWとの酵素活性 FdmH ACP, with a K(m) of 5.8 microM and a k(cat)/K(m) of 8.1 microM(-1) x min(-1) TcmM ACP with a K(m) of 1.0 x 10(2) microM and a k(cat) /K(m) of 0.6 microM(-1) x min(-1) --- [PMID: 20540492](2010) FDMのhexadienyl primingを担うPKS initiation moduleの同定論文。 FdmS, holo-FdmH, FdmCを発現、精製して調査。 malonyl-CoA + holo-FdmH + S.coelicolr_MATの存在下において [1-14C]acetyl-CoA or [1-14C]butyryl-CoAを含んだ反応液中で、FdmSはC-
- fdmI (Fred_00110, AF525490 11020-11487, +): putative cyclase/dehydratase. 1st and 2nd ring unreduced polyketide; 3.4 other modification
  note: FdmI
  PMID 16305230: Cloning, sequencing, analysis, and heterologous expression of the fredericamycin biosynthetic gene cluster from Streptomyces griseus. (J Am Chem Soc. , 2005) Curator's comment: Fredericamycin(FDM) gene clusterの同定論文。 fdmI: polyketide cyclase fdmC-fdmT3のfragmentをS.albusへ導入し、FDM-A産生に十分であることを確認している。 dalta-fdmEFGHIJK mutantでFDM-A産生は完全になくなる。相補で回復。 bifunctional protein TcmNのN末へ高い配列類似があることから、C-11での新生直線polyketide中間体の最初の折りたたみと、引き続くFDM-Aの芳香環A-D形成を担うかもしれない。 minimal type II PKS + cyclasesの6genesの並びがtetracenomycin genesと一致している。 Related Reference ACC P16559 PmId PMID 1548230: Nucleotide sequence of the tcmII-tcmIV region of the tetracenomycin C biosynthetic gene cluster of Streptomyces glaucescens and evidence that the tcmN gene encodes a multifunctional cyclase-dehydratase-O-methyl transferase. (J Bacteriol. , 1992) PMID 8692863: Deciphering the mechanism for the assembly of aromatic polyketides by a bacterial polyketide synthase. (Proc Natl Acad Sci U S A. , 1996) PMID 9195917: Domain analysis of the molecular recognition features of aromatic polyketide synthase subunits. (J Biol Chem. , 1997) PMID 18388203: Crystal structure and functional analysis of tetracenomycin ARO/CYC: implications for cyclization specificity of aromatic polyketides. (Proc Natl Acad Sci U S A. , 2008) Curator's comment: Blast 4th, 62%, 2e-48, N-term部分hit[1-145/494aa] Streptomyces glaucescens_tcmN Multifunctional cyclase-dehydratase-3-O-methyl transferase tcmN -- [PMID: 1548230](1992) S.glaucescens由来の
- fdmJ (Fred_00120, AF525490 11484-11807, +): hypothetical protein. 5.4 hypothetical protein
  note: FdmJ
  PMID 16305230: Cloning, sequencing, analysis, and heterologous expression of the fredericamycin biosynthetic gene cluster from Streptomyces griseus. (J Am Chem Soc. , 2005) Curator's comment: Fredericamycin(FDM) gene clusterの同定論文。 fdmJ: oxygenase GrhU, RubHに似ている。 antibiotic monooxygenase domainを持つ。 fdmC-fdmT3のfragmentをS.albusへ導入し、FDM-A産生に十分であることを確認している。 dalta-fdmEFGHIJK mutantでFDM-A産生は完全になくなる。相補で回復。
- fdmK (Fred_00130, AF525490 11825-12259, +): hypothetical protein. 5.4 hypothetical protein
  note: FdmK
  PMID 16305230: Cloning, sequencing, analysis, and heterologous expression of the fredericamycin biosynthetic gene cluster from Streptomyces griseus. (J Am Chem Soc. , 2005) Curator's comment: Fredericamycin(FDM) gene clusterの同定論文。 fdmK: oxygenase prm, grh, rub clusterにhomologueがなく、菌根菌Glomus mosseaeで長鎖分枝鎖脂肪酸のperoxisomal beta-oxidationに関連するFox2のC末領域127aaに有意な配列類似あり。 fdmC-fdmT3のfragmentをS.albusへ導入し、FDM-A産生に十分であることを確認している。 dalta-fdmEFGHIJK mutantでFDM-A産生は完全になくなる。相補で回復。
- fdmL (Fred_00140, AF525490 13073-12333, -): hypothetical protein. 5.4 hypothetical protein
  note: FdmL
  PMID 16305230: Cloning, sequencing, analysis, and heterologous expression of the fredericamycin biosynthetic gene cluster from Streptomyces griseus. (J Am Chem Soc. , 2005) Curator's comment: Fredericamycin(FDM) gene clusterの同定論文。 fdmL: oxygenase FdmJ, L, M, M1, P, Qはantibiotic monooxygenase domainを持つ。 (interpro:26.0でIPR007138 Antibiotic biosynthesis monooxygenase domainが確認できるのはFdmJ, P, Qのみ) fdmC-fdmT3のfragmentをS.albusへ導入し、FDM-A産生に十分であることを確認している。
- fdmM (Fred_00150, AF525490 13560-13111, -): hydroxylase. pentangular C-14; 3.1 modification hydroxylation
  note: FdmM
  PMID 16305230: Cloning, sequencing, analysis, and heterologous expression of the fredericamycin biosynthetic gene cluster from Streptomyces griseus. (J Am Chem Soc. , 2005) PMID 19620242: In vivo investigation of the roles of FdmM and FdmM1 in fredericamycin biosynthesis unveiling a new family of oxygenases. (J Biol Chem. , 2009) Curator's comment: [PMID: 16305230](2005) Fredericamycin(FDM) gene clusterの同定論文。 fdmM: oxygenase FdmJ, L, M, M1, P, Qはantibiotic monooxygenase domainを持つ。 (interpro:26.0でIPR007138 Antibiotic biosynthesis monooxygenase domainが確認できるのはFdmJ, P, Qのみ) fdmC-fdmT3のfragmentをS.albusへ導入し、FDM-A産生に十分であることを確認している。 --- [PMID: 19620242](2009) delta-fdmM, delta-fdmM1 mutantを作成し産物解析。 FDM生合成においてFdmMはC-6、FdmM1はC-8での hydroxylationsを触媒する。 これらgenesのhomologはこれまで機能不明タンパクとされており、新しいoxygenase familyといえる。 C-6, C-8はpolyketideでのpositionに相当。
- fdmM1 (Fred_00160, AF525490 13801-14265, +): hydroxylase. pentangular C-13; 3.1 modification hydroxylation
  note: FdmM1
  PMID 16305230: Cloning, sequencing, analysis, and heterologous expression of the fredericamycin biosynthetic gene cluster from Streptomyces griseus. (J Am Chem Soc. , 2005) PMID 19620242: In vivo investigation of the roles of FdmM and FdmM1 in fredericamycin biosynthesis unveiling a new family of oxygenases. (J Biol Chem. , 2009) Curator's comment: [PMID: 16305230](2005) Fredericamycin(FDM) gene clusterの同定論文。 fdmM1: oxygenase FdmJ, L, M, M1, P, Qはantibiotic monooxygenase domainを持つ。 (interpro:26.0でIPR007138 Antibiotic biosynthesis monooxygenase domainが確認できるのはFdmJ, P, Qのみ) fdmC-fdmT3のfragmentをS.albusへ導入し、FDM-A産生に十分であることを確認している。 --- [PMID: 19620242](2009) delta-fdmM, delta-fdmM1 mutantを作成し産物解析。 FDM生合成においてFdmMはC-6、FdmM1はC-8での hydroxylationsを触媒する。 これらgenesのhomologはこれまで機能不明タンパクとされており、新しいoxygenase familyといえる。